Organism: Mus musculus
Source: iPTMnet
Note: the organism is that of the substrates

Substrates (phosphorylation sites) (2):
- Atf2 (activating transcription factor 2): T53 (UniProt); PMID 17242355
- Pten (phosphatase and tensin homolog): S370 (UniProt); T366 (UniProt); PMID 20940307

Enzyme: PLK3
